Enzyme: protein deglycase
EC 3.5.1.124
Class: Hydrolases > Acting on carbon-nitrogen bonds, other than peptide bonds > In linear amides
Systematic name: a [protein]-L-amino acid-1-hydroxypropan-2-one hydrolase [(R)-lactate-forming]
Also called: PARK7 (gene name); DJ-1 protein; yhbO (gene name); yajL (gene name); glyoxylase III (incorrect)

Reaction:
- (1) an Nomega-(1-hydroxy-2-oxopropyl)-[protein]-L-arginine + H2O = a [protein]-L-arginine + lactate
- (2) an N6-(1-hydroxy-2-oxopropyl)-[protein]-L-lysine + H2O = a [protein]-L-lysine + lactate
- (3) an S-(1-hydroxy-2-oxopropyl)-[protein]-L-cysteine + H2O = a [protein]-L-cysteine + lactate

Reactions in KEGG:
- Protein Nomega-(1-hydroxy-2-oxopropyl)-L-arginine + H2O <=> Protein-L-arginine + Lactate (R11562)
- Protein N6-(1-hydroxy-2-oxopropyl)-L-lysine + H2O <=> Protein lysine + Lactate (R11563)
- Protein S-(1-hydroxy-2-oxopropyl)-L-cysteine + H2O <=> [Protein]-L-cysteine + Lactate (R11564)

Substrates:
- Nomega-(1-hydroxy-2-oxopropyl)-[protein]-L-arginine; H2O; N6-(1-hydroxy-2-oxopropyl)-[protein]-L-lysine; S-(1-hydroxy-2-oxopropyl)-[protein]-L-cysteine

Products:
- protein-L-arginine; lactate; [protein]-L-lysine; [protein]-L-cysteine

Comment:
- The enzyme, previously thought to be a glyoxalase, acts on glycated L-arginine, L-lysine, and L-cysteine residues within proteins that have been attacked and modified by glyoxal or 2-oxopropanal. The attack forms hemithioacetal in the case of cysteines and aminocarbinols in the case of arginines and lysines. The enzyme repairs the amino acids, releasing glycolate or lactate (70-80% (S)-lactate and 20-30% (R)-lactate), depending on whether the attacking agent was glyoxal or 2-oxopropanal, respectively [3,4].

Orthologs:
- deglycase (yhbO, K05520): E. coli yhbO
- protein DJ-1 (PARK7, K05687): human PARK7
- protein deglycase (thiJ, K03152): Arabidopsis DJ1B, DJ1A; E. coli yajL
- D-lactate dehydratase / protein deglycase (hchA, K05523): E. coli hchA

History:
- EC 3.5.1.124 created 2016
